Tricarboxylic acid cycle in Burkholderia pseudomallei (strain K96243)

Class: Carbohydrate metabolism

Sub-pathway: succinate from succinyl-CoA (ligase route)
Step 1 of 1: Succinate--CoA ligase [ADP-forming] subunit beta, gene sucC (BPSL0779), UniProt Q63WW2, EC 6.2.1.5
  succinyl-CoA + ADP + phosphate => succinate + ATP + CoA [RHEA:17661]
  succinyl-CoA + GDP + phosphate => GTP + succinate + CoA [RHEA:22120]
  Cofactors: Mg(2+)
  Function: Succinyl-CoA synthetase functions in the citric acid cycle (TCA), coupling the hydrolysis of succinyl-CoA to the synthesis of either ATP or GTP and thus represents the only step of substrate-level phosphorylation in the TCA. The beta subunit provides nucleotide specificity of the enzyme and binds the substrate succinate, while the binding sites for coenzyme A and phosphate are found in the alpha subunit.
  Evidence for the pathway: by sequence model
